Reaction: FMNH2 + 6-sulfo-D-quinovose + O2 = FMN + 6-dehydro-D-glucose + 2 H(+) + sulfite + H2O
Mass and charge balanced.

The same reaction in each source database:
- Rhea: 6-sulfo-D-quinovose + FMNH2 + O2 = 6-dehydro-D-glucose + FMN + sulfite + H2O + 2 H(+)

Names: sulfoquinovose monooxygenase
EC numbers: 1.14.14.181 (sulfoquinovose monooxygenase)
Source identifiers: Rhea 70775
MetaNetX MNXR201513
